hsa-miR-3670
Homo sapiens, miRTarBase

Content: experimentally tested microRNA to target interactions; genes are those of the organism named

Weak evidence from HITS-CLIP, PMID 19536157 (5):
CD209, HLX, POLQ, PXDN, SNRNP25

Weak evidence from HITS-CLIP, PMID 23313552 (1):
- CEP43 (centrosomal protein 43)

Weak evidence from HITS-CLIP, PMID 23824327 (7):
- TRIM65 (tripartite motif containing 65)
- TRAPPC3L (trafficking protein particle complex subunit 3L)
- SHPK (sedoheptulokinase)
- SIAH3 (siah E3 ubiquitin protein ligase family member 3)
- WIZ (WIZ zinc finger)
- TMEM154 (transmembrane protein 154)
- PITPNM3 (PITPNM family member 3)

Weak evidence from PAR-CLIP, PMID 20371350 (4):
PCARE, TRMT112, TRIB1, KLF13

Weak evidence from PAR-CLIP, PMID 21572407 (2):
MSMO1, RTL6

Weak evidence from PAR-CLIP, PMID 22012620 (6):
CD300E, FKBP15, SMC1A, STXBP4, TMEM105, VAV3

Weak evidence from PAR-CLIP, PMID 22100165 (4):
- UBE2D3 (ubiquitin conjugating enzyme E2 D3)
- LEPROTL1 (leptin receptor overlapping transcript like 1)
- TMEM185B (transmembrane protein 185B)
- CDR1 (cerebellar degeneration related 1)

Weak evidence from PAR-CLIP, PMID 22291592 (1):
- ZBTB40 (zinc finger and BTB domain containing 40)

Weak evidence from PAR-CLIP, PMID 23592263 (9):
BUB3, CAND1, KIF21B, MAZ, PPP1R16B, SEPTIN8, SFXN1, SMYD1, SUPT16H

Weak evidence from PAR-CLIP, PMID 24398324 (1):
TXNIP

Weak evidence from PAR-CLIP, PMID 26701625 (6):
NANP SEC24C BCL2L12 CLDN7 INAFM1 SKI

Weak evidence from PAR-CLIP, PMID 27292025 (2):
- HMX3 (H6 family homeobox 3)
- POLR1A (RNA polymerase I subunit A)
